Wnt/Beta-Catenin signaling pathway in hepatocellular carcinoma: pathogenic role and therapeutic target
Wnt/β-Catenin signaling pathway in hepatocellular carcinoma: pathogenic role and therapeutic target. Zekun Zhao, et al. Front Oncol. 2024;14(NA). PMC11022604, F1

Wnt/β-Catenin signaling pathway

Possible Homo sapiens genes, matched automatically to the figure's text: LRP5, LRP6, CTNNB1, GSK3B, APC
